Organism: Escherichia coli K-12

Transport
Zinc: Periplasmic Space => Cytoplasm (Active); transporter in Inner Membrane
Adenosine triphosphate [Cytoplasm] + Water [Cytoplasm] => Adenosine diphosphate [Cytoplasm] + Phosphate [Cytoplasm] + Hydrogen Ion [Cytoplasm]; enzyme in Inner Membrane

Subunits
High-affinity zinc uptake system protein znuA (znuA, UniProt P39172). Involved in metal ion binding. Involved in the high-affinity zinc uptake transport system.
High-affinity zinc uptake system membrane protein znuB (znuB, UniProt P39832). Involved in ATP binding. Involved in the high-affinity zinc uptake transport system.
Zinc import ATP-binding protein ZnuC (znuC, UniProt P0A9X1), EC 3.6.3.-. Involved in nucleotide binding. Part of the ABC transporter complex ZnuABC involved in zinc import. Responsible for energy coupling to the transport system.

Enzyme or complex: Zn2+ ABC transporter